A KEGG ortholog group

Reactions catalysed:
* O-Phospho-L-serine + H2O <=> L-Serine + Orthophosphate (R00582)
* ATP + L-Homoserine <=> ADP + O-Phospho-L-homoserine (R01771)

Pathways:
* Glycine, serine and threonine metabolism (map00260)
* Methane metabolism (map00680)
* Metabolic pathways (map01100)
* Biosynthesis of secondary metabolites (map01110)
* Microbial metabolism in diverse environments (map01120)
* Carbon metabolism (map01200)
* Biosynthesis of amino acids (map01230)

Modules:
* Threonine biosynthesis, aspartate => homoserine => threonine (M00018)
* Serine biosynthesis, glycerate-3P => serine (M00020)

Functional classification:
* Enzymes > 2. Transferases > 2.7  Transferring phosphorus-containing groups > 2.7.1  Phosphotransferases with an alcohol group as acceptor > 2.7.1.39  homoserine kinase
* Enzymes > 3. Hydrolases > 3.1  Acting on ester bonds > 3.1.3  Phosphoric-monoester hydrolases > 3.1.3.3  phosphoserine phosphatase

Name of this ortholog: phosphoserine / homoserine phosphotransferase
KEGG ortholog K02203
Symbol: thrH
EC: 3.1.3.3, 2.7.1.39

Genes in model organisms:
* Pseudomonas aeruginosa PAO1: thrH

Cross-references:
* COG: COG0560
* GO: 0036424 0043899

References:
* Singh SK et al. The thrH gene product of Pseudomonas aeruginosa is a dual activity enzyme with a novel phosphoserine:homoserine phosphotransferase activity. J Biol Chem 279:13166-73 (2004) doi:10.1074/jbc.M311393200
